disp2 (ZFIN:ZDB-GENE-030915-1)
GO-CAM causal activity model. Organism: Danio rerio.

Annotated activities:
- disp2 acts causally upstream of or within miRNA-mediated post-transcriptional gene silencing [genetic interaction: PMID 18583362]